EC 1.1.1.145: 3beta-hydroxy-DELTA5-steroid dehydrogenase (BRENDA) (part 3 of 9)
Reaction: a 3beta-hydroxy-DELTA5-steroid + NAD+ = a 3-oxo-DELTA5-steroid + NADH + H+

Substrates and products (continued):
- DELTA5-3beta-hydroxysteroid + NAD+ -> DELTA4-3-oxosteroid + NADH + H+ (the enzyme performs the 3beta-hydroxysteroid dehydrogenase and DELTA5-DELTA4 isomerase reactions); Rana grylio iridovirus, Rana grylio iridovirus 9506, Homo sapiens [Sun 2006, Martin 2005]
- diacetyl + NADPH <=> ? + NADP+; Homo sapiens [Matsunaga 2008]
- dimethyl-2-oxo-glutarate + NADPH <=> ? + NADP+; Homo sapiens [Matsunaga 2008]
- hexanophenone + NADPH <=> ? + NADP+; Homo sapiens [Matsunaga 2008]
- hydritantin + NADPH -> ?; Sus scrofa [Nakajin 1994]
- isatin + NADPH <=> ? + NADP+; Homo sapiens [Matsunaga 2008]
- isolithocholic acid + NADP+ <=> dehydrolithocholic acid + NADPH; Homo sapiens [Matsunaga 2008]
- menadione + NADPH -> menadiol + NADP+; Sus scrofa [Nakajin 1994]
- menadione + NADPH <=> ? + NADP+; Homo sapiens [Matsunaga 2008]
- methylglyoxal + NADPH -> ?; Sus scrofa [Nakajin 1994]
- n-butyrophenone + NADPH <=> (S)-1-phenyl1-butanol + NADP+ (major product); Homo sapiens [Matsunaga 2008]
- phenylglyoxal + NADPH -> ?; Sus scrofa [Nakajin 1994]
- pregnenolone + NAD(P)+ -> pregn-5-en-3,20-dione + NAD(P)H + H+; Mus musculus [Clarke 1993]
- pregnenolone + NAD+ -> isoprogesterone + NADH + H+; Digitalis lanata, Digitalis lanata EHRH [Ernst 2010]
- pregnenolone + NAD+ -> pregn-5-en-3,20-dione + NADH + H+; Heteropneustes fossilis [Mishra 2017]
- pregnenolone + NAD+ -> progesterone + NADH + H+; Cavia porcellus, Mycobacterium tuberculosis, Rattus norvegicus, Homo sapiens, Taenia crassiceps, Taenia solium, Taenia crassiceps WFU, Solanum lycopersicum [Durocher 2005, Yang 2007, Parthasarathy 2008, Hu 2009, Fernandez Presas 2008, Rajapaksha 2011, Prasad 2012, Lee 2019, Zhu 2019]
- pregnenolone + NAD+ -> progesterone + NADH + H+ (NAD+ is more suitable coenzyme than NADP+); Bufo gargarizans [Xu 2018]
- pregnenolone + NAD+ <=> isoprogesterone + progesterone + NADH + H+ (product: about 90% odf product is isoprogesterone); Digitalis lanata [Herl 2007]
- progesterone + NADPH -> 3beta-hydroxy-4-pregnen-20-one + NADP+; Sus scrofa [Nakajin 1994]
- prostaglandin E1 + NADPH -> ?; Sus scrofa [Nakajin 1994]
- prostaglandin E2 + NADPH -> ?; Sus scrofa [Nakajin 1994]
- pyridine-4-aldehyde + NADPH <=> ? + NADP+; Homo sapiens [Matsunaga 2008]
- sitosterol + NAD+ -> 3-oxo-24-ethyl-cholest-5-ene + NADH + H+ (the enzyme is involved in the catabolic pathway for the degradation of sitosterol to androstenedione); Pseudomonas sp., Pseudomonas sp. 10590 [Owen 1985]
- testosterone + NADPH + H+ -> 3beta,17beta-dihydroxy-4-androsten + NADP+; Sus scrofa [Nakajin 1994]
- testosterone + NADPH + H+ <=> ? + NADP+; Homo sapiens [Matsunaga 2008]
- tomatid-3-one + NAD+ -> tomatidine + NADH + H+; Solanum lycopersicum [Lee 2019]
- valerophenone + NADPH <=> ? + NADP+; Homo sapiens [Matsunaga 2008]

Cofactors:
- no reaction with 3-acetylpyridine-adenine dinucleotide, nicotinamide-hypoxanthine dinucleotide, 3-acetylpyridine-hypoxanthine dinucleotide; Bos taurus [Cheatum 1966]
- no significant activity with NAD+/NADH; Homo sapiens [Matsunaga 2008]
- NAD+; Ovis aries, Macaca mulatta, Pseudomonas sp., Homo sapiens, Gallus gallus, Bos taurus, Rattus norvegicus, Comamonas testosteroni, Rhinella arenarum, Mus musculus, Cricetinae, Sus scrofa, Oncorhynchus mykiss, Digitalis lanata, Rana grylio iridovirus, Cavia porcellus, Taenia crassiceps, Taenia solium, Heteropneustes fossilis [Ford 1974, Simard 1991, Shikita 1979, Thomas 1992, Armstrong 1982, Vincent 1978, Cheatum 1966, Ishii-Ohba 1987, Ishii-Ohba 1986, Spona 1983, Pozzi 2000, Clarke 1993, Abbaszade 1997, Huang 2000, Thomas 2001, Thomas 1999, Riley 1992, Suzuki 2000, Wong 1999, Cherradi 1994, Furster 1996, Hebert 1992, Labrie 1992, Lorence 1991, Sakai 1994]
- NAD+; further papers [Perry 1991, Rogerson 1995, Nash 1994, Finsterbusch 1999, Thomas 2002b, Coirini 2003b, McVey 2003, Thomas 2005, Sun 2006, Martin 2005, Lacey 2005, Durocher 2005, Thomas 2008, Hu 2009, Thomas 2009, Fernandez Presas 2008, Mishra 2017, Thomas 2015, Konosu-Fukaya 2015, Chen 2015, Louw-du Toit 2016, Ando 2016, Pham 2017]
- NAD+ (NADH forms hydrogen bond with Asp35 in the NADH-wild-type 3beta-HSD1 complex); Homo sapiens [Zhao 2011]
- NAD+ (cysteinyl and histidyl at NAD+-binding site); Bos taurus [Hiwatashi 1985]
- NAD+ (more than 10fold as active as NADP+); Homo sapiens [Rabe 1982]
- NAD+ (optimum coenzyme concentration is 1.5 mmol/l); Bufo gargarizans [Xu 2018]
- NAD+ (preferred); Rattus norvegicus [Koritz 1964]
- NADH; Homo sapiens, Sus scrofa, Rattus norvegicus [Thomas 2005, Nicolau-Solano 2006, Parthasarathy 2008]
- NADP+; Homo sapiens, Rattus norvegicus, Digitalis lanata [Thomas 1992, Ishii-Ohba 1987, Finsterbusch 1999, Matsunaga 2008]
- NADP+ (10times less effective than NAD+); Homo sapiens [Rabe 1982]
- NADP+ (33times less effective than NAD+); Rattus norvegicus [Koritz 1964]
- NADP+ (NADPH forms hydrogen bond with Lys36 in the NADPH-wild-type 3beta-HSD1 complex. The total contribution of Asp35 and Lys36 is most favorable in the case of NADPH binding to the wild-type enzyme when compared with NADH, and Lys36 have strong electronic interaction with NADPH); Homo sapiens [Zhao 2011]
- NADP+ (low activity); Bos taurus [Hiwatashi 1985]
- NADP+ (not); Bos taurus [Cheatum 1966]
- NADPH; Digitalis lanata, Homo sapiens [Finsterbusch 1999, Matsunaga 2008]
- NADPH (testicular cytosol); Sus scrofa [Nakajin 1994]

Metals and ions:
- no effect of Ca2+, Sr2+, Ba2+; Homo sapiens [Rabe 1982]

Activators (+):
- 3beta-HSD mRNA level significantly increases in Leydig cells of corticosterone-deficient rats and simultaneous corticosterone treatment completely maintains the expression at control levels; Rattus norvegicus [Parthasarathy 2008]
- hypoxia-inducible factor-1alpha potentially regulates 3beta-hydroxysteroid dehydrogenase type 1 promoter activity in Leydig cells; Mus musculus [Lysiak 2009]
- flutamide (increase in mRNA expression in testis); Rattus norvegicus [Kim 2007]
- iodoacetamide; Bos taurus [Vincent 1978]
- p-chloromercuribenzoate; Bos taurus [Vincent 1978]
- testosterone (at low dose, increase in mRNA expression. At doses above 0.2 mg/kg/day, downregulation of 3beta-hydroxysteroid dehydrogenase mRNA); Rattus norvegicus [Kim 2007]

Inhibitors (-):
- no inhibition by quercetin, apigenin, genistein, daidzein, enterodiol, and enterolactone; Homo sapiens [Lacey 2005]
- structure-inhibition relationship; Homo sapiens [Ohno 2004]
- (+)-gossypol (potent inhibitor); Homo sapiens, Rattus norvegicus [Hu 2009]
- (+)-gossypol (potent inhibitor, competitive); Homo sapiens [Zhu 2019]
- (-)-gossypol (potent inhibitor); Homo sapiens, Rattus norvegicus [Hu 2009]
- (-)-gossypol (weak inhibitor, competitive); Homo sapiens [Zhu 2019]
- (12S,12aS,14bR)-N,N,12a,14b-tetramethyl-3-oxo-1,2,3,4,5,6,7,9,9a,9b,10,11,12,12a,13,14,14a,14b-octadecahydroazepino[3,2,1-de]cyclopenta[i]phenanthridine-12-carboxamide; Mycobacterium tuberculosis [Thomas 2011a]
- (1R,4S,9aR,11aR)-4,9a,11a-trimethyl-1-((R)-6-methylheptan-2-yl)-3,3a,3b,4,5,8,9,9a,9b,10,11,11a-dodecahydro-1H-cyclopenta[i]phenanthridin-7(2H)-one; Mycobacterium tuberculosis [Thomas 2011a]
- (1R,9aR,11aR)-9a,11a-dimethyl-1-((R)-6-methylheptan-2-yl)-3,3a,3b,4,5,8,9,9a,9b,10,11,11a-dodecahydro-1H-cyclopenta[i]phenanthridin-7(2H)-one; Mycobacterium tuberculosis [Thomas 2011a]
- (1S,8bS,10aS)-N,N-diethyl-8b,10a-dimethyl-7-oxo-1,2,3,3a,3b,4,5,7,7a,8,8a,8b,8c,9,10,10a-hexadecahydrocyclopenta[i]cyclopropa[a]phenanthridine-1-carboxamide; Mycobacterium tuberculosis [Thomas 2011a]
- (1S,8bS,10aS)-N-tert-butyl-8b,10a-dimethyl-7-oxo-1,2,3,3a,3b,4,5,7,7a,8,8a,8b,8c,9,10,10a-hexadecahydrocyclopenta[i]cyclopropa[a]phenanthridine-1-carboxamide; Mycobacterium tuberculosis [Thomas 2011a]
- (1S,9aR,11aS)-1-(4,5-diphenyl-4,5-dihydro-1,3-oxazol-2-yl)-9a,11a-dimethyl-1,2,3,3a,3b,4,5,8,9,9a,9b,10,11,11a-tetradecahydro-7H-cyclopenta[i]phenanthridin-7-one; Mycobacterium tuberculosis [Thomas 2011a]
- (1S,9aR,11aS)-5-butyl-N,N,9a,11a-tetramethyl-7-oxo-2,3,3a,3b,4,5,7,8,9,9a,9b,10,11,11a-tetradecahydro-1H-cyclopenta[i]phenanthridine-1-carboxamide; Mycobacterium tuberculosis [Thomas 2011a]
- (1S,9aR,11aS)-5-hexyl-N,N,9a,11a-tetramethyl-7-oxo-2,3,3a,3b,4,5,7,8,9,9a,9b,10,11,11a-tetradecahydro-1H-cyclopenta[i]phenanthridine-1-carboxamide; Mycobacterium tuberculosis [Thomas 2011a]
- (1S,9aR,11aS)-6-ethyl-N,N,9a,11a-tetramethyl-7-oxo-2,3,3a,3b,4,5,7,8,9,9a,9b,10,11,11a-tetradecahydro-1H-cyclopenta[i]phenanthridine-1-carboxamide; Mycobacterium tuberculosis [Thomas 2011a]
- (1S,9aR,11aS)-9a,11a-dimethyl-7-oxo-2,3,3a,3b,4,5,7,8,9,9a,9b,10,11,11a-tetradecahydro-1H-cyclopenta[i]phenanthridine-1-carboxylic acid; Mycobacterium tuberculosis [Thomas 2011a]
- (1S,9aR,11aS)-9a,11a-dimethyl-N-[4-(morpholin-4-yl)phenyl]-7-oxo-2,3,3a,3b,4,5,7,8,9,9a,9b,10,11,11a-tetradecahydro-1H-cyclopenta[i]phenanthridine-1-carboxamide; Mycobacterium tuberculosis [Thomas 2011a]
- (1S,9aR,11aS)-N,N,5,9a,11a-pentamethyl-7-oxo-2,3,3a,3b,4,5,7,8,9,9a,9b,10,11,11a-tetradecahydro-1H-cyclopenta[i]phenanthridine-1-carboxamide; Mycobacterium tuberculosis [Thomas 2011a]
- (1S,9aR,11aS)-N,N,6,9a,11a-pentamethyl-7-oxo-2,3,3a,3b,4,5,7,8,9,9a,9b,10,11,11a-tetradecahydro-1H-cyclopenta[i]phenanthridine-1-carboxamide; Mycobacterium tuberculosis [Thomas 2011a]
- (1S,9aR,11aS)-N,N,9a,11a-tetramethyl-7-oxo-5-propyl-2,3,3a,3b,4,5,7,8,9,9a,9b,10,11,11a-tetradecahydro-1H-cyclopenta[i]phenanthridine-1-carboxamide; Mycobacterium tuberculosis [Thomas 2011a]
- (1S,9aR,11aS)-N-(2,5-di-tert-butylphenyl)-9a,11a-dimethyl-7-oxo-2,3,3a,3b,4,5,7,8,9,9a,9b,10,11,11a-tetradecahydro-1H-cyclopenta[i]phenanthridine-1-carboxamide; Mycobacterium tuberculosis [Thomas 2011a]
- (1S,9aR,11aS)-N-(2-benzoylphenyl)-9a,11a-dimethyl-7-oxo-2,3,3a,3b,4,5,7,8,9,9a,9b,10,11,11a-tetradecahydro-1H-cyclopenta[i]phenanthridine-1-carboxamide; Mycobacterium tuberculosis [Thomas 2011a]
- (1S,9aR,11aS)-N-[2-tert-butyl-5-(trifluoromethyl)phenyl]-9a,11a-dimethyl-7-oxo-2,3,3a,3b,4,5,7,8,9,9a,9b,10,11,11a-tetradecahydro-1H-cyclopenta[i]phenanthridine-1-carboxamide; Mycobacterium tuberculosis [Thomas 2011a]
- (1S,9aR,11aS)-N-tert-butyl-9a,11a-dimethyl-7-oxo-2,3,3a,3b,4,5,7,8,9,9a,9b,10,11,11a-tetradecahydro-1H-cyclopenta[i]phenanthridine-1-carboxamide; Mycobacterium tuberculosis [Thomas 2011a]
- (4aR,6aS,7S)-7-[2,5-bis(trifluoromethyl)benzoyl]-4a,6a-dimethyl-1,4a,4b,5,6,6a,7,8,9,9a,9b,10,11,11a-tetradecahydro-2H-indeno[5,4-f]quinolin-2-one; Mycobacterium tuberculosis [Thomas 2011a]
- (4aR,6aS,7S)-N-tert-butyl-4a,6a-dimethyl-2-oxo-2,4a,4b,5,6,6a,7,8,9,9a,9b,10,11,11a-tetradecahydro-1H-indeno[5,4-f]quinoline-7-carboxamide; Mycobacterium tuberculosis [Thomas 2011a]
- +/-gossypol (potent, competitive); Homo sapiens [Zhang 2019]
- 16-cyano-17-keto-trilostane (i.e 2,16-dicyano-4,5-epoxy-androstane-3,17-dione. Competitive, selective inhibitor of wild-type enzyme and chimeric S194G-1 mutant of the enzyme (3beta-HSD1). Noncompetitive inhibitor of chimeric R195P-1 mutant of the enzyme. Selective inhibition of 3beta-HSD1 may prevent spontaneous premature birth; i.e 2,16-dicyano-4,5-epoxy-androstane-3,17-dione. noncompetitive inhibitor; selective inhibitor); Homo sapiens [Pham 2017]
- 17alpha-hydroxypregnenolone (competitive inhibition); Bos taurus [Hiwatashi 1985]
- 17beta-acetoxy-trilostane; Homo sapiens [Thomas 2009]
- 17beta-estradiol; Bos taurus [Wong 1999]
- 2,16-dicyano-4,5-epoxy-androstane-3,17-dione (competitively inhibits 3beta-HSD1); Homo sapiens [Pham 2017]
- 20alpha-hydroxy-4-pregnen-3-one; Gallus gallus [Armstrong 1982]
- 20beta-hydroxy-4-pregnen-3-one; Gallus gallus [Armstrong 1982]
- 3-Chloroacetylpyridine adenine dinucleotide; Bos taurus [Vincent 1978]
- 4-nonylphenol (downregulation of 3beta-hydroxysteroid dehydrogenase mRNA at all doses tested); Rattus norvegicus [Kim 2007]
- 4alpha,5alpha-epoxy-testosterone; Homo sapiens [Thomas 2008]
- 5'-fluorosulfonylbenzoyl adenosine; Rattus norvegicus [Ishii-Ohba 1986]
- 5,10-Secoestr-4-yne-3,10,17-trione (irreversible); Homo sapiens [Thomas 1992]
- 6-hydroxyflavone (0.00056 mM, 50% inhibition; competitive); Homo sapiens [Ohno 2004]
- 6-hydroxyflavone (very potent, competitive); Homo sapiens [Zhang 2019]
- abiraterone; Homo sapiens [Ando 2016]
- AgNO3; Sus scrofa [Nakajin 1994]
- androstenedione; Gallus gallus [Armstrong 1982]
- apigenin; Bos taurus [Wong 1999]
- apigenin (0.13 mM, 50% inhibition); Homo sapiens [Ohno 2004]
- Biochanin A; Bos taurus, Homo sapiens [Wong 1999, Lacey 2005]
- Biochanin A (0.00094 mM, 50% inhibition); Homo sapiens [Ohno 2004]
- Biochanin A (very potent); Homo sapiens [Zhang 2019]
- bis (2-butoxyethyl) phthalate (moderate inhibitor, competitive); Homo sapiens [Zhu 2019]
- bisphenol A (potent, competitive); Homo sapiens [Zhang 2019]
- Cd2+; Sus scrofa [Nakajin 1994]
- Cd2+ (1 mM: strong); Homo sapiens [Rabe 1982]
- Cetylpyridinium chloride; Homo sapiens [Matsunaga 2008]
- Co2+; Sus scrofa [Nakajin 1994]
- Co2+ (1 mM: weak, 100 mM: strong); Homo sapiens [Rabe 1982]
- corticosterone (0.08 mM, 50% inhibition); Rattus norvegicus [Coirini 2003a]
- Cu2+; Sus scrofa [Nakajin 1994]
- Cu2+ (1 mM: strong); Homo sapiens [Rabe 1982]
- cyanoketone (0.0000076 mM, 50% inhibition; competitive); Homo sapiens [Ohno 2004]
- daidzein; Bos taurus, Cricetinae [Wong 1999]
- daidzein (0.0033 mM, 50% inhibition); Homo sapiens [Ohno 2004]
- daidzein (very potent); Homo sapiens [Zhang 2019]
- dehydroepiandrosterone (0.01 mM reduced conversion of pregnenolone to 50%); Rhinella arenarum [Pozzi 2000]
- deoxycorticosterone; Sus scrofa [Nakajin 1994]
- di-heptyl phthalate (potent inhibitor, competitive); Homo sapiens [Zhu 2019]
- di-n-butyl phthalate (potent inhibitor, competitive); Homo sapiens [Zhu 2019]
- di-n-octyl phthalate (weak inhibitor); Homo sapiens [Zhu 2019]
- dicyclohexyl phthalate (moderate inhibitor, competitive); Homo sapiens [Zhu 2019]
- diethyldicarbonate; Bos taurus [Hiwatashi 1985]
- diethylhexyl phthalate (downregulation of 3beta-hydroxysteroid dehydrogenase mRNA at all doses tested); Rattus norvegicus [Kim 2007]
- diethylstilbestrol (downregulation of 3beta-hydroxysteroid dehydrogenase mRNA at all doses tested); Rattus norvegicus [Kim 2007]
- Disulfiram; Sus scrofa [Nakajin 1994]
- drospirenone; Homo sapiens [Louw-du Toit 2016]
- epostane; Homo sapiens [Thomas 2002a, Thomas 2004b, Thomas 2005]
- epostane (competitive inhibition); Homo sapiens [Thomas 2009]
- epostane (inhibits the 3beta-HSD activity of the wild-type 1 isozyme with 1417fold greater affinity compared to the wild-type 2 isozyme and mutant H156Y; inhibits the 3beta-HSD activity of the wild-type 1 isozyme with 1417fold greater affinity compared to the wild-type 2 isozyme and mutant H156Y); Homo sapiens [Thomas 2002b]
- epostane (inhibits the dehydroepiandrosterone-induced proliferation of MCF-7 cells expressing isoform 3beta-HSD1 with 12- to 16fold lower IC50 values compared to the MCF-7 cells expressing isoform 3beta-HSD2. Epostane also competitively inhibits purified human 3beta-HSD1 with 12fold to 16fold lower Ki values compared to the noncompetitive Ki values measured for human 3beta-HSD2; inhibits the dehydroepiandrosterone-induced proliferation of MCF-7 cells expressing isoform 3beta-HSD1 with 12- to 16fold lower IC50 values compared to the MCF-7 cells expressing isoform 3beta-HSD. Epostane also competitively inhibits purified human 3beta-HSD1 with 12fold to 16fold lower Ki values compared to the noncompetitive Ki values measured for human 3beta-HSD2); Homo sapiens [Thomas 2011b]
- estradiol (0.0005 mM, 40% inhibition, 0.001 mM, 62% inhibition); Rattus norvegicus [Coirini 2003b]
- estradiol-17beta; Gallus gallus [Armstrong 1982]
- ethynylestradiol; Comamonas testosteroni, Rattus norvegicus [Spona 1983]
- etomidate (very potent, competitive); Homo sapiens [Zhang 2019]
- Fe2+ (1 mM: weak, 100 mM: strong); Homo sapiens [Rabe 1982]
- flavanones (diverse derivatives, inhibitory potential determination, overview); Homo sapiens [Ohno 2004]
- flavones (diverse derivatives, inhibitory potential determination, overview); Homo sapiens [Ohno 2004]
- formononetin; Bos taurus [Wong 1999]
- formononetin (0.0032 mM, 50% inhibition); Homo sapiens [Ohno 2004]
- formononetin (potent); Homo sapiens [Zhang 2019]
- genistein; Bos taurus, Homo sapiens [Wong 1999, Matsunaga 2008]
- genistein (0.00026 mM, 50% inhibition; competitive); Homo sapiens [Ohno 2004]
- genistein (very potent, competitive); Homo sapiens [Zhang 2019]
- Hexestrol; Sus scrofa [Nakajin 1994]
- Hg2+; Sus scrofa [Nakajin 1994]
- HPTE (potent inhibitor, competitive); Homo sapiens [Zhu 2019]
- isoflavones (diverse derivatives, inhibitory potential determination, overview); Homo sapiens [Ohno 2004]
- ketoconazole (downregulation of 3beta-hydroxysteroid dehydrogenase mRNA at all doses tested); Rattus norvegicus [Kim 2007]
- ketoconazole (very potent); Homo sapiens [Zhang 2019]
- lauric acid (0.05 mM, less than 10% inhibition); Homo sapiens [Matsunaga 2008]
- medroxyprogesterone (potent); Homo sapiens [Zhang 2019]
- methoxychlor (insecticide, potent inhibitor, competitive); Homo sapiens [Zhu 2019]
- methoxychlor (moderate, noncompetitive); Homo sapiens [Zhang 2019]
- Mn2+ (1 mM: weak); Homo sapiens [Rabe 1982]
- monooctyltin (0.081 mM, 50% inhibition; inhibition mechanism, overview); Rattus norvegicus [McVey 2003]
- myricetin (0.011 mM, 50% inhibition); Homo sapiens [Ohno 2004]
- myricetin (moderate); Homo sapiens [Zhang 2019]
- myristic acid (0.05 mM, less than 10% inhibition); Homo sapiens [Matsunaga 2008]
- N-(Anilino-naphthyl-4)-maleimide; Bos taurus [Vincent 1978]
- N-Iodoacetyl-N'-(5-sulfo-1-naphthyl)ethylene diamine; Bos taurus [Vincent 1978]
- NADH (mixed type inhibition); Mycobacterium tuberculosis [Yang 2007]
- nestorone; Homo sapiens [Louw-du Toit 2016]
- Ni2+; Sus scrofa [Nakajin 1994]
- Ni2+ (1 mM: weak, 100 mM: strong); Homo sapiens [Rabe 1982]
- nomegestrol acetate; Homo sapiens [Louw-du Toit 2016]
- Norethisterone; Comamonas testosteroni, Rattus norvegicus [Spona 1983]
- Norethisterone acetate; Comamonas testosteroni, Rattus norvegicus [Spona 1983]
- octylphenol (downregulation of 3beta-hydroxysteroid dehydrogenase mRNA at all doses tested); Rattus norvegicus [Kim 2007]
- oestradiol (0.00024 mM, 50% inhibition); Rattus norvegicus [Coirini 2003a]
- organotin (can inhibit placental HSD3B1 activity, thus blocking the formation of progesterone and disrupting pregnancy); Homo sapiens [Zhu 2019]
- p-chloromercuribenzoate; Bos taurus, Sus scrofa [Hiwatashi 1985, Nakajin 1994]
- phenylhexane; Homo sapiens [Matsunaga 2008]
- pregnenolone (competitive inhibition); Bos taurus [Hiwatashi 1985]
- progesterone; Gallus gallus [Armstrong 1982]
- progesterone (0.025 mM, 44% inhibition, 0.05 mM, 67% inhibition); Rattus norvegicus [Coirini 2003b]
- progesterone (0.026 mM, 50% inhibition); Rattus norvegicus [Coirini 2003a]
- prunetin; Bos taurus [Wong 1999]
- puerarin; Bos taurus [Wong 1999]
- quercetin; Homo sapiens [Matsunaga 2008]

References:
[Ford 1974] Ford, H.C.; Engel, L.L. Purification and properties of the DELTA5-3-beta-hydroxysteroid dehydrogenase-isomerase system of sheep adrenal cortical microsomes (1974), J. Biol. Chem., 249, 1363-1368.
[Simard 1991] Simard, J.; Melner, M.H.; Breton, N.; Low, K.G.; Zhao, H.F.; Periman, L.M.; Labrie, F. Characterization of macaque 3beta-hydroxy-5-ene steroid dehydrogenase/DELTA5-DELTA4-isomerase: structure and expression in steroidogenic and peripheral tissues in primate (1991), Mol. Cell. Endocrinol., 75, 101-110.
[Hiwatashi 1985] Hiwatashi, A.; Hamamoto, I.; Ichikawa, Y. Purification and kinetic properties of 3beta-hydroxysteroid dehydrogenase from bovine adrenocortical microsomes (1985), J. Biochem., 98, 1519-1526.
[Shikita 1979] Shikita, M.; Talalay, P. Preparation of highly purified 3alpha- and 3beta-hydroxysteroid dehydrogenases from Pseudomonas sp (1979), Anal. Biochem., 95, 286-292.
[Thomas 1992] Thomas, J.L.; Strickler, R.C.; Myers, R.P.; Covey, D.F Affinity labeling of human placental 3beta-hydroxy-DELTA5-steroid dehydrogenase and steroid delta-isomerase: evidence for bifunctional catalysis by a different conformation of the same protein for each enzyme activity (1992), Biochemistry, 31, 5522-5527.
[Rabe 1982] Rabe, T.; Brandstetter, K.; Kellermann, J.; Runnebaum, B. Partial characterization of placental 3beta-hydroxysteroid dehydrogenase (EC 1.1.1.145), delta 4-5isomerase (EC 5.3.3.1) in human term placental mitochondria (1982), J. Steroid Biochem., 17, 427-433.
[Armstrong 1982] Armstrong, D.G. Properties of 5-ene-3beta-hydroxysteroid dehydrogenase in granulosa tissue from the domestic fowl (Gallus domesticus) (1982), J. Steroid Biochem., 17, 225-230.
[Vincent 1978] Vincent, M.; Gallay, J.; de Paillerets, C.; Alfsen, A.; Biellmann, J.F. Role of thiol group(s) in the enzymatic activity of the membrane-bound delta5-3beta-hydroxysteroid dehydrogenase from bovine adrenal cortex microsomes (1978), Biochim. Biophys. Acta, 525, 1-8.
[Cheatum 1966] Cheatum, S.G.; Warren, J.C. Purification and properties of 3-beta-hydroxysteroid dehydrogenase and delta-5-3-ketosteroid isomerase from bovine corpora lutea (1966), Biochim. Biophys. Acta, 122, 1-13.
[Koritz 1964] Koritz, S.B. The conversion of pregnenolone to progesterone by small particles from rat adrenal (1964), Biochemistry, 3, 1098-1102.
[Ishii-Ohba 1987] Ishii-Ohba, H.; Inano, H.; Bunichi, T. Testicular and adrenal 3beta-hydroxy-5-ene-steroid dehydrogenase and 5-ene-4-ene isomerase (1987), J. Steroid Biochem., 27, 775-779.
[Ishii-Ohba 1986] Ishii-Ohba, H.; Inano, H.; Tamaoki, B. Purification and properties of testicular 3beta-hydroxy-5-ene-steroid dehydrogenase and 5-ene-4-ene isomerase (1986), J. Steroid Biochem., 25, 555-560.
[Spona 1983] Spona, J. Differences in inhibition by various steroids of rat testis and Pseudomonas testosteroni DELTA5-3beta-hydroxysteroid dehydrogenase (1983), Endocrinol. Exp., 17, 107-118.
[Pozzi 2000] Pozzi, A.G.; Canosa, L.F.; Calvo, J.C.; Ceballos, N.R. Kinetic properties of microsomal 3beta hydroxysteroid dehydrogenase-isomerase from the testis of Bufo arenarum H (2000), J. Steroid Biochem. Mol. Biol., 73, 257-264.
[Clarke 1993] Clarke, T.R.; Bain, P.A.; Sha, L.; Payne, A.H. Enzyme characteristics of two distinct forms of mouse 3beta-hydroxysteroid dehydrogenase/DELTA5-DELTA4-isomerase complementary deoxyribonucleic acids expressed in COS-1 cells (1993), Endocrinology, 132, 1971-1976.
[Abbaszade 1997] Abbaszade, I.G.; Arensburg, J.; Park, C.H.; Kasa-Vubu, J.Z.; Orly, J.; Payne, A.H. Isolation of a new mouse 3beta-hydroxysteroid dehydrogenase isoform, 3beta-HSD VI, expressed during early pregnancy (1997), Endocrinology, 138, 1392-1399.
[Huang 2000] Huang, Y.W.; Lu, M.L.; Qi, H.; Lin, S.X. Membrane-bound human 3beta-hydroxysteroid dehydrogenase: overexpression with his-tag using a baculvirus system and single-step purification (2000), Protein Expr. Purif., 18, 169-174.
[Thomas 2001] Thomas, J.L.; Mason, J.I.; Blanco, G.; Veisaga, M.L. The engineered, cytosolic form of human type I 3beta-hydroxysteroid dehydrogenase/isomerase: purification, characterization and crystallization (2001), J. Mol. Endocrinol., 27, 77-83.
[Thomas 1999] Thomas, J.L.; Evans, B.W.; Blanco, G.; Mason, J.I.; Strickler, R.C. Creation of a fully active, cytosolic form of human type I 3beta-hydroxysteroid dehydrogenase/isomerase by the deletion of a membrane-spanning domain (1999), J. Mol. Endocrinol., 23, 231-239.
[Riley 1992] Riley, S.C.; Dupont, E.; Walton, J.C.; Luu-The, V.; Labrie, F.; Pelletier, G.; Challis, J.R. Immunohistochemical localization of 3beta-hydroxy-5-ene-steroid dehydrogenase/DELTA5-DELTA4 isomerase in human placenta and fetal membranes throughout gestation (1992), J. Clin. Endocrinol., 75, 956-961.
[Suzuki 2000] Suzuki, T.; Sasana, H.; Andersson, S.; Mason, J.I. 3beta-Hydroxysteroid dehydrogenase/DELTA5---4-isomerase activity associated with the human 17beta-hydroxysteroid dehydrogenase type 2 isoform (2000), J. Clin. Endocrinol., 85, 3669-3672.
[Wong 1999] Wong, C.K.; Keung, W.M. Bovine adrenal 3beta-hydroxysteroid dehydrogenase (E.C. 1.1.1.145)/5-ene-4-ene isomerase (E.C. 5.3.3.1): characterization and its inhibition by isoflavones (1999), J. Steroid Biochem. Mol. Biol., 71, 191-202.
[Cherradi 1994] Cherradi, N.; Defaye, G.; Chambaz, E.M. Characterization of the 3beta-hydroxysteroid dehydrogenase activity associated with bovine adrenocortical mitochondria (1994), Endocrinology, 134, 1358-1364.
[Furster 1996] Furster, C.; Zhang, J.; Toll, A. Purification of a 3beta-hydroxy-D5-C27-steroid dehydrogenase from pig liver microsomes active in major and alternative pathways of bile acid biosynthesis (1996), J. Biol. Chem., 271, 20903-20907.
[Hebert 1992] Hebert, P.; Cooke, G.M. Kinetic evidence for separate 3beta-hydroxysteroid dehydrogenase-isomerases in androgen and 16-androstene biosynthetic pathways in the pig testis (1992), J. Steroid Biochem. Mol. Biol., 42, 901-910.
[Nakajin 1994] Nakajin, S.; Ishii, A.; Shinoda, M. Purification and characterization of 5alpha-dihydrotestosterone 3beta-hydroxysteroid dehydrogenase from mature pig testicular cytosol (1994), Biol. Pharm. Bull., 17, 1155-1160.
[Labrie 1992] Labrie, F.; Simard, J.; Luu-The, V.; Pelletier, G.; Belanger, A.; Lachance, Y.; Zhao, H.F.; Labrie, C.; Breton, N.; de Launoit, Y.; et al. Structure and tissue-specific expression of 3beta-hydroxysteroid dehydrogenase/5-ene-4-ene isomerase genes in human and rat classical and peripheral steroidogenic tissues (1992), J. Steroid Biochem. Mol. Biol., 41, 421-435.
[Lorence 1991] Lorence, M.C.; Naville, D.; Graham-Lorence, S.E.; Mack, S.O.; Murry, B.A.; Trant, J.M.; Mason, J.I. 3beta-Hydroxysteroid dehydrogenase/DELTA 5-4-isomerase expression in rat and characterization of the testis isoform (1991), Mol. Cell. Endocrinol., 80, 21-31.
[Sakai 1994] Sakai, N.; Tanaka, M.; Takahashi, M.; Fukada, S.; Mason, J.I.; Nagahama, Y. Ovarian 3beta-hydroxysteroid dehydrogenase/DELTA5-4-isomerase of rainbow trout: its cDNA cloning and properties of the enzyme expressed in a mammalian cell (1994), FEBS Lett., 350, 309-313.
[Perry 1991] Perry, J.E.; Ishii-Ohba, H.; Stalvey, J.R. Subcellular distribution of 3beta-hydroxysteroid dehydrogenase-isomerase in bovine and murine adrenocortical tissue: species differences in the localization of activity and immunoreactivity (1991), Steroids, 56, 329-336.
[Rogerson 1995] Rogerson, F.M.; LeHoux, J.G.; Mason, J.I. Expression and characterization of isoforms of 3beta-hydroxysteroid dehydrogenase/delta 5->4-isomerase in the hamster (1995), J. Steroid Biochem. Mol. Biol., 55, 481-487.
[Nash 1994] Nash, W.E.; Mercer, R.W.; Blanco, G.; Strickler, R.C.; Mason, J.I.; Thomas, J.L. Over-expression of human type I (placental) 3beta-hydroxy-5-ene-steroid dehydrogenase/isomerase in insect cells infected with recombinant baculovirus (1994), J. Steroid Biochem. Mol. Biol., 50, 235-240.
[Finsterbusch 1999] Finsterbusch, A.; Lindemann, P.; Grimm, R.; Eckerskorn, C.; Luckner, M. DELTA5-3beta-Hydroxysteroid dehydrogenase from Digitalis lanata Ehrh. - a multifunctional enzyme in steroid metabolism? (1999), Planta, 209, 478-486.
[Thomas 2002a] Thomas, J.L.; Mason, J.I.; Brandt, S.; Norris, W. Differences in substrate and inhibitor kinetics of human type 1 and type 2 3beta-hydroxysteroid dehydrogenase are explained by the type 1 mutant, H156Y (2002), Endocr. Res., 28, 471-475.
[Thomas 2002b] Thomas, J.L.; Mason, J.I.; Brandt, S.; Spencer, B.R., Jr.; Norris, W. Structure/function relationships responsible for the kinetic differences between human type 1 and type 2 3beta-hydroxysteroid dehydrogenase and for the catalysis of the type 1 activity (2002), J. Biol. Chem., 277, 42795-42801.
[Coirini 2003a] Coirini, H.; Gouezou, M.; Delespierre, B.; Liere, P.; Pianos, A.; Eychenne, B.; Schumacher, M.; Guennoun, R. Characterization and regulation of the 3beta-hydroxysteroid dehydrogenase isomerase enzyme in the rat sciatic nerve (2003), J. Neurochem., 84, 119-126.
[Coirini 2003b] Coirini, H.; Gouezou, M.; Delespierre, B.; Schumacher, M.; Guennoun, R. 3 beta-hydroxysteroid dehydrogenase isomerase (3beta-HSD) activity in the rat sciatic nerve: kinetic analysis and regulation by steroids (2003), J. Steroid Biochem. Mol. Biol., 85, 89-94.
[McVey 2003] McVey, M.J.; Cooke, G.M. Inhibition of rat testis microsomal 3b-hydroxysteroid dehydrogenase activity by tributyltin (2003), J. Steroid Biochem. Mol. Biol., 86, 99-105.
[Ohno 2004] Ohno, S.; Matsumoto, N.; Watanabe, M.; Nakajin, S. Flavonoid inhibition of overexpressed human 3beta-hydroxysteroid dehydrogenase type II (2004), J. Steroid Biochem. Mol. Biol., 88, 175-182.
[Thomas 2004b] Thomas, J.L.; Duax, W.L.; Addlagatta, A.; Kacsoh, B.; Brandt, S.E.; Norris, W.B. Structure/function aspects of human 3beta-hydroxysteroid dehydrogenase (2004), Mol. Cell. Endocrinol., 215, 73-82.
[Thomas 2005] Thomas, J.L.; Boswell, E.L.; Scaccia, L.A.; Pletnev, V.; Umland, T.C. Identification of key amino acids responsible for the substantially higher affinities of human type 1 3beta-hydroxysteroid dehydrogenase/isomerase (3b-HSD1) for substrates, coenzymes, and inhibitors relative to human 3b-HSD2 (2005), J. Biol. Chem., 280, 21321-21328.
[Sun 2006] Sun, W.; Huang, Y.; Zhao, Z.; Gui, J.; Zhang, Q. Characterization of the Rana grylio virus 3beta-hydroxysteroid dehydrogenase and its novel role in suppressing virus-induced cytopathic effect (2006), Biochem. Biophys. Res. Commun., 351, 44-50.
[Martin 2005] Martin, L.J.; Tremblay, J.J. The human 3beta-hydroxysteroid dehydrogenase/DELTA5-DELTA4 isomerase type 2 promoter is a novel target for the immediate early orphan nuclear receptor Nur77 in steroidogenic cells (2005), Endocrinology, 146, 861-869.
[Nicolau-Solano 2006] Nicolau-Solano, S.I.; McGivan, J.D.; Whittington, F.M.; Nieuwhof, G.J.; Wood, J.D.; Doran, O. Relationship between the expression of hepatic but not testicular 3beta-hydroxysteroid dehydrogenase with androstenone deposition in pig adipose tissue (2006), J. Anim. Sci., 84, 2809-2817.
[Lacey 2005] Lacey, M.; Bohday, J.; Fonseka, S.M.; Ullah, A.I.; Whitehead, S.A. Dose-response effects of phytoestrogens on the activity and expression of 3beta-hydroxysteroid dehydrogenase and aromatase in human granulosa-luteal cells (2005), J. Steroid Biochem. Mol. Biol., 96, 279-286.
[Durocher 2005] Durocher, F.; Sanchez, R.; Ricketts, M.L.; Labrie, Y.; Laudet, V.; Simard, J. Characterization of the guinea pig 3beta-hydroxysteroid dehydrogenase/DELTA5-DELTA4-isomerase expressed in the adrenal gland and gonads (2005), J. Steroid Biochem. Mol. Biol., 97, 289-298.
[Matsunaga 2008] Matsunaga, T.; Endo, S.; Maeda, S.; Ishikura, S.; Tajima, K.; Tanaka, N.; Nakamura, K.T.; Imamura, Y.; Hara, A. Characterization of human DHRS4: An inducible short-chain dehydrogenase/reductase enzyme with 3beta-hydroxysteroid dehydrogenase activity (2008), Arch. Biochem. Biophys., 477, 339-347.
[Yang 2007] Yang, X.; Dubnau, E.; Smith, I.; Sampson, N.S. Rv1106c from Mycobacterium tuberculosis is a 3beta-hydroxysteroid dehydrogenase (2007), Biochemistry, 46, 9058-9067.
[Kim 2007] Kim, H.H.; Kwak, D.H.; Yon, J.M.; Baek, I.J.; Lee, S.R.; Lee, J.E.; Nahm, S.S.; Jeong, J.H.; Lee, B.J.; Yun, Y.W.; Nam, S.Y. Differential expression of 3beta-hydroxysteroid dehydrogenase mRNA in rat testes exposed to endocrine disruptors (2007), J. Reprod. Dev., 53, 465-471.
[Herl 2007] Herl, V.; Frankenstein, J.; Meitinger, N.; Mueller-Uri, F.; Kreis, W. Delta5-3beta-hydroxysteroid dehydrogenase (3betaHSD) from Digitalis lanata. Heterologous expression and characterisation of the recombinant enzyme (2007), Planta Med., 73, 704-710.
[Thomas 2008] Thomas, J.L.; Mack, V.L.; Glow, J.A.; Moshkelani, D.; Terrell, J.R.; Bucholtz, K.M. Structure/function of the inhibition of human 3beta-hydroxysteroid dehydrogenase type 1 and type 2 by trilostane (2008), J. Steroid Biochem. Mol. Biol., 111, 66-73.
[Lysiak 2009] Lysiak, J.J.; Kirby, J.L.; Tremblay, J.J.; Woodson, R.I.; Reardon, M.A.; Palmer, L.A.; Turner, T.T. Hypoxia-inducible factor-1alpha is constitutively expressed in murine Leydig cells and regulates 3beta-hydroxysteroid dehydrogenase type 1 promoter activity (2009), J. Androl., 30, 146-156.
[Parthasarathy 2008] Parthasarathy, C.; Balasubramanian, K. Effects of corticosterone deficiency and its replacement on Leydig cell steroidogenesis (2008), J. Cell. Biochem., 104, 1671-1683.
[Hu 2009] Hu, G.X.; Zhou, H.Y.; Li, X.W.; Chen, B.B.; Xiao, Y.C.; Lian, Q.Q.; Liang, G.; Kim, H.H.; Zheng, Z.Q.; Hardy, D.O.; Ge, R.S. The (+)- and (-)-gossypols potently inhibit both 3beta-hydroxysteroid dehydrogenase and 17beta-hydroxysteroid dehydrogenase 3 in human and rat testes (2009), J. Steroid Biochem. Mol. Biol., 115, 14-19.
[Thomas 2009] Thomas, J.L.; Bucholtz, K.M.; Sun, J.; Mack, V.L.; Kacsoh, B. Structural basis for the selective inhibition of human 3beta-hydroxysteroid dehydrogenase 1 in human breast tumor MCF-7 cells (2009), Mol. Cell. Endocrinol., 301, 174-182.
[Fernandez Presas 2008] Fernandez Presas, A.M.; Valdez, R.A.; Willms, K.; Romano, M.C. The key steroidogenic enzyme 3beta-hydroxysteroid dehydrogenase in Taenia solium and Taenia crassiceps (WFU) (2008), Parasitol. Res., 103, 847-852.
[Ernst 2010] Ernst, M.; de Padua, R.M.; Herl, V.; Mueller-Uri, F.; Kreis, W. Expression of 3beta-HSD and P5betaR, genes respectively coding for Delta5-3beta-hydroxysteroid dehydrogenase and progesterone 5beta-reductase, in leaves and cell cultures of Digitalis lanata EHRH (2010), Planta Med., 76, 923-927.
[Owen 1985] Owen, R.W.; Mason, A.N.; Bilton, R.F. The degradation of beta-sitosterol by Pseudomonas sp. NCIB 10590 under aerobic conditions (1985), J. Steroid Biochem., 23, 327-332.
[Rajapaksha 2011] Rajapaksha, M.; Thomas, J.L.; Streeter, M.; Prasad, M.; Whittal, R.M.; Bell, J.D.; Bose, H.S. Lipid-mediated unfolding of 3beta-hydroxysteroid dehydrogenase 2 is essential for steroidogenic activity (2011), Biochemistry, 50, 11015-11024.
[Thomas 2011a] Thomas, S.T.; Yang, X.; Sampson, N.S. Inhibition of the M. tuberculosis 3beta-hydroxysteroid dehydrogenase by azasteroids (2011), Bioorg. Med. Chem. Lett., 21, 2216-2219.
[Prasad 2012] Prasad, M.; Thomas, J.L.; Whittal, R.M.; Bose, H.S. Mitochondrial 3beta-hydroxysteroid dehydrogenase enzyme activity requires reversible pH-dependent conformational change at the intermembrane space (2012), J. Biol. Chem., 287, 9534-9546.
[Zhao 2011] Zhao, Y.; Xiao, J. Homology modeling and molecular dynamics simulation studies of human type 1 3beta-hydroxysteroid dehydrogenase: Toward the understanding of cofactor specificity (2011), J. Comput. Chem., 32, 33-42.
[Thomas 2011b] Thomas, J.; Bucholtz, K.; Kacsoh, B. Selective inhibition of human 3beta-hydroxysteroid dehydrogenase type 1 as a potential treatment for breast cancer (2011), J. Steroid Biochem. Mol. Biol., 125, 57-65.
[Mishra 2017] Mishra, S.; Chaube, R. Distribution and localization of 3beta-hydroxysteroid dehydrogenase (3beta-HSD) in the brain and its regions of the catfish Heteropneustes fossilis (2017), Gen. Comp. Endocrinol., 241, 80-88.
[Thomas 2015] Thomas, J.L.; Bose, H.S. Regulation of human 3-beta-hydroxysteroid dehydrogenase type-2 (3betaHSD2) by molecular chaperones and the mitochondrial environment affects steroidogenesis (2015), J. Steroid Biochem. Mol. Biol., 151, 74-84.
[Konosu-Fukaya 2015] Konosu-Fukaya, S.; Nakamura, Y.; Satoh, F.; Felizola, S.J.; Maekawa, T.; Ono, Y.; Morimoto, R.; Ise, K.; Takeda, K.; Katsu, K.; Fujishima, F.; Kasajima, A.; Watanabe, M.; Arai, Y.; Gomez-Sanchez, E.P.; Gomez-Sanchez, C.E.; Doi, M.; Okamura, H.; Sasano, H. 3beta-Hydroxysteroid dehydrogenase isoforms in human aldosterone-producing adenoma (2015), Mol. Cell. Endocrinol., 408, 205-212.
[Chen 2015] Chen, G.; Bai, Y.; Ren, L.; Zhu, D.; Li, Y.; Fang, M.; Al-Kateb, H.; Doran, O. Metabolism of androstenone, 17beta-estradiol and dihydrotestosterone in primary cultured pig hepatocytes and the role of 3beta-hydroxysteroid dehydrogenase in this process (2015), PLoS ONE, 10, e113194.
[Louw-du Toit 2016] Louw-du Toit, R.; Perkins, M.S.; Snoep, J.L.; Storbeck, K.H.; Africander, D. Fourth-generation progestins inhibit 3beta-hydroxysteroid dehydrogenase type 2 and modulate the biosynthesis of endogenous steroids (2016), PLoS ONE, 11, e0164170.
[Ando 2016] Ando, T.; Nishiyama, T.; Takizawa, I.; Ishizaki, F.; Miyashiro, Y.; Takeda, K.; Hara, N.; Tomita, Y. Dihydrotestosterone synthesis pathways from inactive androgen 5alpha-androstane-3beta,17beta-diol in prostate cancer cells: Inhibition of intratumoural 3beta-hydroxysteroid dehydrogenase activities by abiraterone (2016), Sci. Rep., 6, 32198.
[Zhang 2019] Zhang, S.; Mo, J.; Wang, Y.; Ni, C.; Li, X.; Zhu, Q.; Ge, R.S. Endocrine disruptors of inhibiting testicular 3beta-hydroxysteroid dehydrogenase (2019), Chem. Biol. Interact., 303, 90-97 .
[Xu 2018] Xu, D.; Wu, M.; Li, X.; Xia, M.; Liu, D.; Dai, Y.; Yu, Q.; Wu, B.; Wang, D. Cloning, prokaryotic expression and function of the Bufo bufo gargarizans 3beta-hydroxysteroid dehydrogenase (3betaHSD) gene (2018), Int. J. Biol. Macromol., 120, 673-682 .
[Pham 2017] Pham, J.H.; Will, C.M.; Mack, V.L.; Halbert, M.; Conner, E.A.; Bucholtz, K.M.; Thomas, J.L. Structure-function relationships for the selective inhibition of human 3beta-hydroxysteroid dehydrogenase type 1 by a novel androgen analog (2017), J. Steroid Biochem. Mol. Biol., 174, 257-264 .
[Lee 2019] Lee, H.J.; Nakayasu, M.; Akiyama, R.; Kobayashi, M.; Miyachi, H.; Sugimoto, Y.; Umemoto, N.; Saito, K.; Muranaka, T.; Mizutani, M. Identification of a 3beta-hydroxysteroid dehydrogenase/ 3-ketosteroid reductase involved in alpha-tomatine biosynthesis in tomato (2019), Plant Cell Physiol., 60, 1304-1315 .
[Zhu 2019] Zhu, Q.; Pan, P.; Chen, X.; Wang, Y.; Zhang, S.; Mo, J.; Li, X.; Ge, R.S. Human placental 3beta-hydroxysteroid dehydrogenase/steroid ?5,4-isomerase 1 Identity, regulation and environmental inhibitors (2019), Toxicology, 425, 152253 .